LINC01189-miR-586-ZEB1 feedback loop regulates breast cancer progression through Wnt/Beta-catenin signaling pathway
LINC01189-miR-586-ZEB1 feedback loop regulates breast cancer progression through Wnt/β-catenin signaling pathway. Di Zhang, et al. Mol Ther Nucleic Acids. 2021 Sep 3;25:455-467. PMC8408558, AF1

Figure

Possible Homo sapiens genes, matched automatically to the figure's text: WNT1, WNT2, WNT2B, WNT3, WNT3A, WNT4, WNT6, WNT7A, WNT7B, WNT8A, WNT8B, WNT9A, WNT9B, WNT10A, WNT10B, WNT11, WNT16, WNT5A, WNT5B, GSK3B, CTNNB1, LRP6, ZEB1, TCF4, TCF7L2, DKK2, DKK3, SFRP1, MIR586, LINC01189
